Automatic matches of the figure's words to Homo sapiens gene names (unchecked): GDF11, SIRT1, IGF1, SCAP, MSC

Caption: a Dasatinib + Quercetin (D+Q) reduce senescence by inhibiting SCAP through PI3K/Akt signaling. b Navitoclax, a BCL-2 family inhibitor, induces apoptosis of senescent cells by targeting Senescent Cell Anti-apoptotic Pathways (SCAP). c Fisetin reduces SASP secretion through modulation of the p38MAPK/NF-κB pathway. d Resveratrol suppresses SASP expression through sirtuin 1. e Hemin upregulates the anti-inflammatory enzyme HO-1 thus decreasing SASP secretion. f Cilnidipine inhibits mitochondrial fission and prevents senescence. g+h Levosimendan and Losartan reduce senescent cell populations by downregulating p16 expression. i Metformin reduces SASP levels by activating the AMPK pathway. j Growth differentiation factor 11 (GDF11) inhibits the senescence marker p16, facilitating the clearance of senescent cells in a manner similar to senolytics, promoting the rejuvenation of cardiac stem cell populations. k Activation of AMPK, AKT/mTOR, and WNT pathways enhance stem cell regeneration and proliferation
Paper: The Yin and Yang of Cellular Senescence in Ischemia-Induced Myocardial Injury. Rosalie Wolff von Gudenberg, et al. Trends Cardiovasc Med. 2025 Dec 19;NA(NA). PMC12832129, F4
Pathway figure: Therapeutic Approaches Targeting Cardiac Senescence after Myocardial Infarction (MI)
